L-arginine biosynthesis in Lactobacillus helveticus (strain DPC 4571)

Class: Amino-acid biosynthesis

Sub-pathway: carbamoyl phosphate from bicarbonate
Step 1 of 1: Carbamoyl phosphate synthase large chain, gene carB (lhv_1443), UniProt A8YVZ3, EC 6.3.4.16, 6.3.5.5
  hydrogencarbonate + L-glutamine + 2 ATP + H2O = carbamoyl phosphate + L-glutamate + 2 ADP + phosphate + 2 H(+) [RHEA:18633]
  hydrogencarbonate + NH4(+) + 2 ATP = carbamoyl phosphate + 2 ADP + phosphate + 2 H(+) [RHEA:18029]
  Cofactors: Mg(2+), Mn(2+)
  Function: Large subunit of the glutamine-dependent carbamoyl phosphate synthetase (CPSase). CPSase catalyzes the formation of carbamoyl phosphate from the ammonia moiety of glutamine, carbonate, and phosphate donated by ATP, constituting the first step of 2 biosynthetic pathways, one leading to arginine and/or urea and the other to pyrimidine nucleotides. The large subunit (synthetase) binds the substrates ammonia (free or transferred from glutamine from the small subunit), hydrogencarbonate and ATP and carries out an ATP-coupled ligase reaction, activating hydrogencarbonate by forming carboxy phosphate which reacts with ammonia to form carbamoyl phosphate.
  Evidence for the pathway: by sequence model
